Complex: SCF(TIR1) ubiquitin ligase complex, variant CUL1-RBX1A-SKP1B
Organism: Arabidopsis thaliana
Complex Portal accession: CPX-1515
Also called: CRL1 complex; Cullin-RING Ligase 1 complex; Cullin-RING ubiquitin Ligase 1 complex; Cullin-Really Interesting New Gene E3 Ligase 1; Cullin-RING E3 ubiquitin ligase 1; SCF-TIR1 ubiquitin-ligase complex
Assembly: Heterotetramer

SCF-TIR1 is a member of the SCF (Skp1-Cullin-F-box) E3 ubiquitin ligase family, which catalyse the last step of ubiquitination cascade, promoting transfer of ubiquitin from an E2 enzyme to form a covalent bond with a substrate lysine. It perceives auxin signal and degrades Aux/IAA transcription repressors.

Properties: CUL1 is elongated and functions as a scaffold in the complex. SKP1B binds to the N-terminal region of CUL1 and acts as an adapter recruiting the F-box protein TIR1 which binds to indole-3-acetic acid (IAA) and the substrate, Aux/IAA transcription repressors. RBX1A binds to the C-terminal cullin-homology domain of CUL1 and recruits E2 enzyme. The leucine-rich repeat domain of TIR1 contains an inositol hexakisphosphate co-factor and recognizes auxin and the Aux/IAA polypeptide substrate through a single surface pocket. Anchored to the base of the TIR1 pocket, auxin binds to a partially promiscuous site. Docked on top of auxin, the Aux/IAA substrate peptide occupies the rest of the TIR1 pocket and completely encloses the hormone-binding site. By filling in a hydrophobic cavity at the protein interface, auxin enhances the TIR1-substrate interactions by acting as a molecular glue.

Gene Ontology: response to auxin (GO:0009733); SCF ubiquitin ligase complex (GO:0019005); auxin-activated signaling pathway (GO:0009734)

Components:
myo-inositol hexakisphosphate (CHEBI:17401), 1 copy
zinc(2+) (CHEBI:29105), 3 copies
TIR1 (Protein TRANSPORT INHIBITOR RESPONSE 1, UniProt Q570C0), 1 copy
RBX1A (RING-box protein 1a, UniProt Q940X7), 1 copy
CUL1 (Cullin-1, UniProt Q94AH6), 1 copy
SKP1B (SKP1-like protein 1B, UniProt Q9FHW7), 1 copy

Ligands: indole-3-acetic acid (IAA) (CHEBI:16411)
EC: 2.3.2.27
Evidence: biological system reconstruction evidence based on inference from background scientific knowledge used in manual assertion (ECO:0005547)
References: PMID 17410169, PMID 21554755